# N-Hydroxycadaverine + Acetyl-CoA <=> N-Hydroxy-N-acetylcadaverine + CoA
KEGG reaction R13600

## Equation
N-Hydroxycadaverine + Acetyl-CoA <=> N-Hydroxy-N-acetylcadaverine + CoA

## Orthologs
- hydroxycadaverine acyltransferase (desC, K28683)
